MNXR119966: reaction in the MetaNetX namespace

Reaction: decanoyl-CoA + S-adenosyl-L-methionine = S-methyl-5'-thioadenosine + CO2 + 3-aminotridec-2-en-4-one + CoA
Mass and charge balanced.
Compounds:
- decanoyl-CoA (MNXM1092836; chebi:61430), C31H50N7O17P3S, charge -4, SMILES CCCCCCCCCC(=O)SCCNC(=O)CCNC(=O)[C@H](O)C(C)(C)COP(=O)([O-])OP(=O)([O-])OC[C@H]1O[C@@H](N2C=NC3=C2N=CN=C3N)[C@H](O)[C@@H]1OP(=O)([O-])[O-]
- S-adenosyl-L-methionine (MNXM1363767; chebi:59789), C15H23N6O5S, charge 1, SMILES C[S+](CC[C@H]([NH3+])C(=O)[O-])C[C@H]1O[C@@H](N2C=NC3=C2N=CN=C3N)[C@H](O)[C@@H]1O
- S-methyl-5'-thioadenosine (MNXM1101977; chebi:17509), C11H15N5O3S, charge 0, SMILES CSC[C@H]1O[C@@H](N2C=NC3=C2N=CN=C3N)[C@H](O)[C@@H]1O
- CO2 (MNXM13; chebi:16526), CO2, charge 0, SMILES O=C=O
- 3-aminotridec-2-en-4-one (MNXM147768; metacycM:CPD-17488), C13H26NO, charge 1, SMILES C/C=C(\[NH3+])C(=O)CCCCCCCCC
- CoA (MNXM727276; chebi:57287), C21H32N7O16P3S, charge -4, SMILES CC(C)(COP(=O)([O-])OP(=O)([O-])OC[C@H]1O[C@@H](N2C=NC3=C2N=CN=C3N)[C@H](O)[C@@H]1OP(=O)([O-])[O-])[C@@H](O)C(=O)NCCC(=O)NCCS
EC numbers: 2.3.1

The same reaction in each source database:
- MetaCyc RXN-16241: S-adenosyl-L-methionine + decanoyl-CoA => 3-aminotridec-2-en-4-one + coenzyme A + S-methyl-5'-thioadenosine + CO2
- ModelSEED rxn48554: S-Adenosyl-L-methionine + Decanoyl-CoA = CoA + CO2 + H+ + 5-Methylthioadenosine + 3-aminotridec-2-en-4-one
